Nicotinamide Adenine Dinucleotide (NAD+) synthesis pathways
Metabolic intermediates – Cellular messengers talking to chromatin modifiers. Anna Nieborak, et al. Mol Metab. 2018 Aug;14:39-52. PMC6034042, F4

Nicotinamide Adenine Dinucleotide (NAD+) synthesis pathways. De novo synthesis NAD+ from tryptophan (Trp) occurs mainly in the liver. The ‘salvage’ generation of NAD+ can result from either nicotinic acid (NA) or from a recycling pathway. Recycling of nicotinamide (NAM), the by-product of NAD+-dependent enzymes' activity, is driven by nicotinamide phosphoribosyltransferase (NAMPT) and nicotinamide mononucleotide adenylyltransferase (NMNAT) with nicotinamide mononucleotide (NMN) as an intermediary product; CD38 – cyclic ADP-ribose hydrolase 1; IDO – indoleamine 2,3-dioxygenase; NAAD - nicotinic acid adenine dinucleotide; NADS – nicotinamide adenine dinucleotide synthetase; NAMN – nicotinic acid mononucleotide; NAPRT – nicotinic acid phosphoribosyltransferase; PARPs – poly(ADP-ribose) polymerase; QAPRT – quinolinate phosphoribosyltransferase; SIRTs – sirtuins.

Candidate Homo sapiens genes, from OCR of the figure and alias matching: NAMPT, CD38, NAPRT
